Organism: Haemophilus ducreyi (strain 35000HP / ATCC 700724)

Sub-pathway: pyridoxine 5'-phosphate from D-erythrose 4-phosphate
Step 3 of 5: Phosphoserine aminotransferase, gene serC (HD_1382), UniProt Q7VLP0, EC 2.6.1.52
  O-phospho-L-serine + 2-oxoglutarate = 3-phosphooxypyruvate + L-glutamate [RHEA:14329]
  4-(phosphooxy)-L-threonine + 2-oxoglutarate = (R)-3-hydroxy-2-oxo-4-phosphooxybutanoate + L-glutamate [RHEA:16573]
  Cofactors: pyridoxal 5'-phosphate
  Location: Cytoplasm
  Evidence for the pathway: by sequence model

Pathway: pyridoxine 5'-phosphate biosynthesis (cofactor biosynthesis) in Haemophilus ducreyi (strain 35000HP / ATCC 700724).
